cannabidiol hydroxyquinone
Mus musculus, Comparative Toxicogenomics Database, MeSH C073718

Cannabidiol hydroxyquinone results in increased activity of protein:
- Casp8 (PMID 20184945)
- Gsr (PMID 18929579)

Cannabidiol hydroxyquinone results in decreased activity of protein:
- Cat (PMID 18929579)
- Cyp3a11 (PMID 24667653)

Interactions in context:
- Acetylcysteine inhibits the reaction [cannabidiol hydroxyquinone results in increased activity of CASP8 protein] (PMID 20184945)
- [CYP3A11 protein results in increased metabolism of Cannabidiol] which results in increased chemical synthesis of cannabidiol hydroxyquinone (PMID 24667653)
